A KEGG ortholog group

Pathways
* Peptidoglycan biosynthesis (map00550)
* Cell cycle - Caulobacter (map04112)

Functional classification
* KEGG Orthology (KO) > Brite Hierarchies > Protein families: metabolism > Glycosyltransferases
* KEGG Orthology (KO) > Brite Hierarchies > Protein families: metabolism > Peptidoglycan biosynthesis and degradation proteins
* KEGG Orthology (KO) > Brite Hierarchies > Protein families: genetic information processing > Chromosome and associated proteins
* KEGG Orthology (KO) > Brite Hierarchies > Protein families: signaling and cellular processes > Transporters
* Enzymes > 2. Transferases > 2.4  Glycosyltransferases > 2.4.99  Transferring other glycosyl groups > 2.4.99.28  this ortholog
* Glycosyltransferases > Polysaccharide > Bacterial polysaccharide (excluding LPS)
* Peptidoglycan biosynthesis and degradation proteins > Peptidoglycan biosynthesis and degradation > Glycosyltransferase
* Chromosome and associated proteins > Prokaryotic type > Chromosome partitioning proteins > Divisome proteins
* Transporters > Other transporters > Electrochemical potential-driven transporters

This ortholog is peptidoglycan glycosyltransferase.
KEGG ortholog K03588
Symbol: ftsW, spoVE, rodA
EC: 2.4.99.28

Genes in model organisms
* Escherichia coli K-12 MG1655: ftsW
* Bacillus subtilis subsp. subtilis 168: ftsW, spoVE
* Mycobacterium tuberculosis H37Rv: rodA, ftsW
* Pseudomonas aeruginosa PAO1: ftsW
* Synechocystis sp. PCC 6803: mrdB

Cross-references
* COG: COG0772
* GO: 0008955
* TC: 2.A.103.1
* CAZy: GT119

References
* Curtis PD and Brun YV. Getting in the loop: regulation of development in Caulobacter crescentus. Microbiol Mol Biol Rev 74:13-41 (2010) PMID:20197497 [Caulobacter]
* Skerker JM and Laub MT. Cell-cycle progression and the generation of asymmetry in Caulobacter crescentus. Nat Rev Microbiol 2:325-37 (2004) PMID:15031731 [Caulobacter]
* Mohammadi T et al. Identification of FtsW as a transporter of lipid-linked cell wall precursors across the membrane. EMBO J 30:1425-32 (2011) doi:10.1038/emboj.2011.61
* Kashammer L et al. Cryo-EM structure of the bacterial divisome core complex and antibiotic target FtsWIQBL. Nat Microbiol 8:1149-1159 (2023) doi:10.1038/s41564-023-01368-0
* Taguchi A et al. FtsW is a peptidoglycan polymerase that is functional only in complex with its cognate penicillin-binding protein. Nat Microbiol 4:587-594 (2019) doi:10.1038/s41564-018-0345-x
* Arora D et al. The transpeptidase PbpA and noncanonical transglycosylase RodA of Mycobacterium tuberculosis play important roles in regulating bacterial cell lengths. J Biol Chem 293:6497-6516 (2018) doi:10.1074/jbc.M117.811190
